Organism: Homo sapiens
Source: CollecTRI2
Regulator class: DNA-binding transcription factor
Content: signed links from curated resources and from text mining of abstracts (ExTRI2); counts in brackets are statements of an increase or a decrease

Activated targets (6):
- CDKN1A (cyclin dependent kinase inhibitor 1A): ExTRI2; PMID 31081076
- GBX2 (gastrulation brain homeobox 2): ExTRI2; PMID 16900517
- HAND2 (heart and neural crest derivatives expressed 2): ExTRI2; PMID 11711438, 21558373, 15327783
- HES1 (hes family bHLH transcription factor 1): ExTRI2; PMID 31081076
- NOTCH1 (notch receptor 1): ExTRI2; PMID 31081076
- STAR (steroidogenic acute regulatory protein): ExTRI2; PMID 21505076

Repressed targets (6):
- UPF1 (UPF1 RNA helicase and ATPase): ExTRI2; PMID 32894527
- YAP1 (Yes1 associated transcriptional regulator): ExTRI2; PMID 35177244
- ATG7 (autophagy related 7): ExTRI2; PMID 36601767
- PAX2 (paired box 2): ExTRI2; PMID 16900517
- RUNX2 (RUNX family transcription factor 2): ExTRI2; PMID 21558373
- HAND1 (heart and neural crest derivatives expressed 1): ExTRI2; PMID 32325975

Targets with no sign in the literature, given a positive sign by the database's default rules (4):
- MSX2 (msh homeobox 2): ExTRI2; PMID 23382810
- MAP4K1 (mitogen-activated protein kinase kinase kinase kinase 1): ExTRI2; PMID 31591939
- PVALB (parvalbumin): ExTRI2; PMID 20392955
- BMP4 (bone morphogenetic protein 4): ExTRI2; PMID 16900517

Regulator: DLX6 (distal-less homeobox 6)
